hsa-miR-142-3p
Homo sapiens, miRTarBase

Content: experimentally tested microRNA to target interactions; genes are those of the organism named

Repressed targets with strong evidence (32):
- ABCG2 (ATP binding cassette subfamily G member 2 (JR blood group)): Luciferase reporter assay, Western blot; PMID 23619912
- AKT1 (AKT serine/threonine kinase 1): Luciferase reporter assay, Western blotting, qRT-PCR, in vitro cullelar assays (site CAGGUUACCCCAGAGCACUACAU); PMID 35194440
- APC (APC regulator of Wnt signaling pathway): Luciferase reporter assay (site CCUGUCUUAAAAAUAACACUACA, CCUGUCUUAAAAAUAAGUGUAG); PMID 23229013
- BMAL1 (basic helix-loop-helix ARNT like 1): Luciferase reporter assay, qRT-PCR; Luciferase reporter assay (site acacuacauguugcuuugg); Luciferase reporter assay, QRTPCR, Western blot; PMID 21799909, 22958478, 24928439
- BOD1 (biorientation of chromosomes in cell division 1): Luciferase reporter assay, qRT-PCR, Western blot (site ACACUACA, CGATCGAC); PMID 27527863
- CCNT2 (cyclin T2): Luciferase reporter assay, Western blot (site CCUUUAAAGAAUUUUACACUACATA, CCUUUAAAGAAUUUUCTCGCCAGTA); PMID 22493297
- CLIC4 (CLIC family member 4): Microarray, HITS-CLIP, luciferasereporterassay, westernblotting, qrt-pcr (site UCUACAAAAGUCACUACA, UACAUCUGUUGAGCAACACUACA); PMID 31921386
- CTNNB1 (catenin beta 1): PAR-CLIP, luciferasereporterassay, westernblotting, qrt-pcr; PMID 32983253, 33643894
- DOCK6 (dedicator of cytokinesis 6): Immunoblot, qRT-PCR, Luciferase reporter assay, Western blot; PMID 25832008
- EGR2 (early growth response 2): Flow, Microarray, qRT-PCR, Western blot (site GGAGCUGCACAACAAACACUAAC); PMID 23602969
- HMGA1 (high mobility group AT-hook 1): Luciferase reporter assay, qRT-PCR, Western blot; PMID 24803022
- HMGB1 (high mobility group box 1): Luciferase reporter assay, qRT-PCR, Western blot (site ACACUAC, UGUGAUG); ELISA, qRT-PCR, Western blot; PAR-CLIP, Luciferase reporter assay, qRT-PCR, Western blot; PMID 26617792, 26721185, 27447821
- HOXA10 (homeobox A10): Luciferase reporter assay; Luciferase reporter assay, westernblotting, qrt-pcr; PMID 24057258, 33116855
- HOXA7 (homeobox A7): Luciferase reporter assay; PMID 24057258
- HOXA9 (homeobox A9): Luciferase reporter assay; PMID 24057258
- HSPA1B (heat shock protein family A (Hsp70) member 1B): Luciferase reporter assay, Western blot (site TTTTTGCTTGGCGAAAACACTACAA, TTTTTGCTTGGCGAAAAGACAACAA); PMID 23635652
- IL1A (interleukin 1 alpha): Luciferase reporter assay, Western blot (site uuUGUAAGAGUGGAACAACACUAac, uuUGUAAGAGUGGAACUGUCGACac); PMID 22870299
- KRAS (KRas proto-oncogene, GTPase): Western blotting, qRT-PCR, in vitro cullelar assays (site UAAUUUUUGUACAUUACACUAAA); PMID 35194440
- LGR5 (leucine rich repeat containing G protein-coupled receptor 5): Luciferase reporter assay, Western blot; PMID 23619912
- LPP (LIM domain containing preferred translocation partner in lipoma): Luciferase reporter assay (site TATTTTCAAAGAATCTATTTACACTACTATGAA, AAATGCATTTTTATTGGACCACACTACATTCTC); PMID 24361879
- LRRC32 (leucine rich repeat containing 32): Immunofluorescence, Luciferase reporter assay, qRT-PCR, Western blot; PMID 23650616
- PACRGL (parkin coregulated like): Luciferase reporter assay, Western blotting, Immunofluorescence, In situ hybridization, in vivo gain/loss-of-function experiments; PMID 32713345
- PRKCA (protein kinase C alpha): Microarray, qRT-PCR, Western blot; PMID 27113904
- PROM1 (prominin 1): Reporter assay; Luciferase reporter assay, Western blot; PMID 21394831, 23619912
- PTPN23 (protein tyrosine phosphatase non-receptor type 23): Luciferase reporter assay, qRT-PCR, Western blot (site GCCUACCUGGUCCUUACACUACA); PMID 23843459
- RAB3A (RAB3A, member RAS oncogene family): Immunofluorescence, Luciferase reporter assay, qRT-PCR, Western blotting; PMID 31834525
- RAC1 (Rac family small GTPase 1): GFP reporter assay (site ACGAAGUGGAGAUUUACACUACA, GTGGAGATTTTCTCAAGA); Luciferase reporter assay, qRT-PCR, Western blot; GFP reporter assay, Luciferase reporter assay, qRT-PCR, Western blot, HITS-CLIP; PMID 21482222, 24743945, 34109430
- ROCK2 (Rho associated coiled-coil containing protein kinase 2): Luciferase reporter assay, qRT-PCR, Western blot; PMID 24743945
- TAB2 (TGF-beta activated kinase 1 (MAP3K7) binding protein 2): Luciferase reporter assay, Western blot (site AGCUUUCAGUGAAACACUACAUA, AGCUUUCAGUGAATGTGATGTUA); PMID 22493297
- TGFBR1 (transforming growth factor beta receptor 1): Luciferase reporter assay, qRT-PCR, Western blot (site ACACUACA, ACTUAAGA); Western blot; PMID 24558198, 28146434
- THBS4 (thrombospondin 4): Luciferase reporter assay, qRT-PCR, Western blot; PMID 28177895
- ZEB1 (zinc finger E-box binding homeobox 1): Luciferase reporter assay, Western blotting, qRT-PCR, Immunoprecipitaion (IP), Immunohistochemistry (IHC), in vitro cullelar assays, Flow cytometry (site AGUGGAAAUUAAGACUUUAUG); PMID 37403081

Weak evidence from ELISA, Immunoblot, Microarray, qRT-PCR, PMID 21474672 (1):
- IL6 (interleukin 6)

Weak evidence from HITS-CLIP, PMID 19536157 (3):
CSNK1G3, PANK3, PSME4

Weak evidence from HITS-CLIP, PMID 22473208 (102):
NFATC2IP, U2SURP, ENTPD1, ZNF473, HSD17B4, BCLAF1, EML4, TASOR2, MEF2D, WASL, BTBD7, MMD, PIK3CG, GNAS, GOLGA1, WHAMM, RNF38, TMEM59, DPY19L4, ZNF460, RAB39A, NR2C1, GFI1, NR2F6, STX2,
SYPL1, HECTD1, PUM1, SIK2, PNO1, ACSL4, PPP1R2, GLCE, SUCO, DAG1, CUL5, MRFAP1, MARCKS, EEF2K, SS18, EPM2AIP1, RBM27, TSPYL1, NUDT8, TNRC18, ACACA, USP6NL, SGMS1, PSMD11, RAB2A,
SCAMP1, ZMYND8, WIZ, SIK1, TET3, COPG1, INPP5F, ZNF217, TFG, TMTC3, ZNF676, MGLL, KIF5B, MANBAL, ATG16L1, CEP192, STAM, GNB2, IRAK1, STRN3, MTMR9, CREB3L2, SMG1, TENT4A, FYCO1,
ACSL1, DTD1, CALM1, TNKS, FAM222B, H4C4, SLC7A9, INPP5A, SLC7A11, AFF4, ZFX, MKLN1, ZFPM1, RICTOR, CLDN12, HGS, PPFIA1, ATP2B1, MTUS1, ATF5, KMT2A, DIP2A, DEPDC1, AKT1S1, PDSS2,
FNDC3A, TWSG1

Weak evidence from HITS-CLIP, PMID 23313552 (8):
- CPS1 (carbamoyl-phosphate synthase 1)
- DGS2 (DiGeorge syndrome/velocardiofacial syndrome complex 2)
- INTS7 (integrator complex subunit 7)
- MPLKIP (M-phase specific PLK1 interacting protein)
- SERPINH1 (serpin family H member 1)
- SLC30A6 (solute carrier family 30 member 6)
- ZNF529 (zinc finger protein 529)
- ZNF682 (zinc finger protein 682)

Weak evidence from HITS-CLIP, PMID 23824327 (6):
- GINS2 (GINS complex subunit 2)
- IP6K1 (inositol hexakisphosphate kinase 1)
- IRF1 (interferon regulatory factor 1)
- PARP2 (poly(ADP-ribose) polymerase 2)
- SNTN (sentan, cilia apical structure protein)
- SPPL3 (signal peptide peptidase like 3)

Weak evidence from HITS-CLIP, PMID 27418678 (1):
SCYL3

Weak evidence from Microarray, PMID 17612493 (101):
AGTR2 NEFH IFT38 TSLIG3A KCTD12 ENAH SPMIP4 ETNK2 CLEC4D ZNF236 PCMTD2 BMP8A ZNF608 RGS5 CDC6 ARL14EP FAM177A1 TNIP3 C11orf16 RNF170 CLOCK C2 ALAD EDEM3 MORF4L2
BRMS1L PSMD12 TLCD5 KRTAP4-5 YES1 CA5B MCFD2 FBXO3 UGT2B17 DOCK10 CCNJ VSIG1 PCDHGA10 GPC4 SYT4 SLC35F5 PCDHB14 GPD1L MAN1A2 PCDHGA2 PSMB5 ZNF701 NCKAP1 INCENP ARF4
C4BPB MROH7 EVI2B TRIM36 KIAA1191 ABCC9 HOXA13 SLC37A3 CRH DCTN4 C5orf24 TUBAL3 AGBL2 SH2D1A RRM2B GNAQ RIPOR1 CALCOCO2 ARL6IP6 TSPAN6 TAS2R7 ATP2A2 ARHGAP12 ARL15 NSFL1C
SKP2 PPP2R2C CNIH4 TPSG1 FAM209A MORF4L1 UBE2W TAOK1 KCND3 GOLGA5 SIGLEC10 INSIG2 NAP1L2 DNAJB4 HSFY2 ARL10 MRGPRX1 C9orf72 ZCCHC14 PITPNC1 ITGAV MESP2 RPE IRF2BP1 SECISBP2
CDCA4

Weak evidence from Microarray, qRT-PCR, PMID 22815788 (4):
- ARK2N (arkadia (RNF111) N-terminal like PKA signaling regulator 2N)
- CCDC6 (coiled-coil domain containing 6)
- KAT2B (lysine acetyltransferase 2B)
- TIPARP (TCDD inducible poly(ADP-ribose) polymerase)

Weak evidence from Next Generation Sequencing (NGS), qRT-PCR, PMID 27570566 (1):
SOCS6

Weak evidence from PAR-CLIP, PMID 20371350 (15):
- BACH1 (BTB domain and CNC homolog 1)
- LRRC59 (leucine rich repeat containing 59)
- AK4 (adenylate kinase 4)
- DCAF12 (DDB1 and CUL4 associated factor 12)
- TBC1D13 (TBC1 domain family member 13)
- ZNF264 (zinc finger protein 264)
- USP9Y (ubiquitin specific peptidase 9 Y-linked)
- OTUD4 (OTU deubiquitinase 4)
- LCOR (ligand dependent nuclear receptor corepressor)
- CCNG1 (cyclin G1)
- ENTR1 (endosome associated trafficking regulator 1)
- KBTBD2 (kelch repeat and BTB domain containing 2)
- KIAA0232 (KIAA0232)
- LINC00598 (long independently transcribed non-coding RNA 598)
- ZNF678 (zinc finger protein 678)

Weak evidence from PAR-CLIP, PMID 21572407 (19):
PPP1R14C, FICD, ACBD5, SLC17A5, CLTA, AKIRIN2, PTPRJ, H3-5, TRIM37, PHAF1, ZFP36L2, CBY1, TNPO1, TBX4, TMEM101, LAMC1, STRBP, CNN3, SOCS5

Weak evidence from PAR-CLIP, PMID 22012620 (6):
CCN1 HSD17B12 PRPF38B IFTAP RAB30 DDX17

Weak evidence from PAR-CLIP, PMID 22100165 (10):
- CDC14B (cell division cycle 14B)
- CHRNA6 (cholinergic receptor nicotinic alpha 6 subunit)
- HSBP1 (heat shock factor binding protein 1)
- LOX (lysyl oxidase)
- NBPF3 (NBPF member 3)
- POLI (DNA polymerase iota)
- PSTK (phosphoseryl-tRNA kinase)
- RNF20 (ring finger protein 20)
- SERPINA4 (serpin family A member 4)
- SLC25A13 (solute carrier family 25 member 13)

Weak evidence from PAR-CLIP, PMID 22291592 (2):
AKR1B10 TOR1AIP2

Weak evidence from PAR-CLIP, PMID 23446348 (16):
- SLC35E1 (solute carrier family 35 member E1)
- RAD51 (RAD51 recombinase)
- YWHAH (tyrosine 3-monooxygenase/tryptophan 5-monooxygenase activation protein eta)
- MFSD8 (major facilitator superfamily domain containing 8)
- EIF5 (eukaryotic translation initiation factor 5)
- PHF12 (PHD finger protein 12)
- VAPB (VAMP associated protein B and C)
- MSANTD4 (Myb/SANT DNA binding domain containing 4 with coiled-coils)
- MON1B (MON1 vesicular trafficking associated B)
- ATXN3 (ataxin 3)
- AFF1 (ALF transcription elongation factor 1)
- HMGA2 (high mobility group AT-hook 2)
- KLHL15 (kelch like family member 15)
- TMED4 (transmembrane p24 trafficking protein 4)
- DNAJB6 (DnaJ heat shock protein family (Hsp40) member B6)
- IFNAR2 (interferon alpha and beta receptor subunit 2)

Weak evidence from PAR-CLIP, PMID 23592263 (58):
- MMGT1 (membrane magnesium transporter 1)
- ATG9A (autophagy related 9A)
- FLVCR1 (FLVCR choline and heme transporter 1)
- FRS2 (fibroblast growth factor receptor substrate 2)
- BAK1 (BCL2 antagonist/killer 1)
- GOLT1B (golgi transport 1B)
- MTFR1 (mitochondrial fission regulator 1)
- SRRD (SRR1 domain containing)
- CDKN1B (cyclin dependent kinase inhibitor 1B)
- YOD1 (YOD1 deubiquitinase)
- TWF1 (twinfilin actin binding protein 1)
- FYRD1 (FYRN and FYRC domains INO80 complex interactor 1)
- ZNF24 (zinc finger protein 24)
- CSRP2 (cysteine and glycine rich protein 2)
- TSEN34 (tRNA splicing endonuclease subunit 34)
- OSBP (oxysterol binding protein)
- IL6ST (interleukin 6 cytokine family signal transducer)
- RTL8C (retrotransposon Gag like 8C)
- RO60 (Ro60, Y RNA binding protein)
- COPA (coat protein complex I subunit alpha)
- UCK2 (uridine-cytidine kinase 2)
- ADPRHL1 (ADP-ribosylhydrolase like 1)
- SCD (stearoyl-CoA desaturase)
- ARL5B (ARF like GTPase 5B)
- STX6 (syntaxin 6)
- LYRM4 (LYR motif containing 4)
- ACBD3 (acyl-CoA binding domain containing 3)
- BTG2 (BTG anti-proliferation factor 2)
- KIF5A (kinesin family member 5A)
- ELL2 (elongation factor for RNA polymerase II 2)
- VPS52 (VPS52 subunit of GARP complex)
- FZD7 (frizzled class receptor 7)
- TIFA (TRAF interacting protein with forkhead associated domain)
- USP37 (ubiquitin specific peptidase 37)
- RTL8A (retrotransposon Gag like 8A)
- TMED7 (transmembrane p24 trafficking protein 7)
- SLC39A9 (solute carrier family 39 member 9)
- TMEM209 (transmembrane protein 209)
- NCK2 (NCK adaptor protein 2)
- CPEB2 (cytoplasmic polyadenylation element binding protein 2)
- NSD2 (nuclear receptor binding SET domain protein 2)
- DYRK3 (dual specificity tyrosine phosphorylation regulated kinase 3)
- MBD6 (methyl-CpG binding domain protein 6)
- SLC35F6 (solute carrier family 35 member F6)
- PPIL4 (peptidylprolyl isomerase like 4)
- YWHAE (tyrosine 3-monooxygenase/tryptophan 5-monooxygenase activation protein epsilon)
- MTCH1 (mitochondrial carrier 1)
- KAT7 (lysine acetyltransferase 7)
- SPPL2A (signal peptide peptidase like 2A)
- RGL2 (ral guanine nucleotide dissociation stimulator like 2)
- TMEM245 (transmembrane protein 245)
- PEX26 (peroxisomal biogenesis factor 26)
- RPS19 (ribosomal protein S19)
- PPP1R15B (protein phosphatase 1 regulatory subunit 15B)
- MALT1 (MALT1 paracaspase)
- XIAP (X-linked inhibitor of apoptosis)
- IPMK (inositol polyphosphate multikinase)
- ECT2 (epithelial cell transforming 2)

Weak evidence from PAR-CLIP, PMID 24398324 (2):
- ESR1 (estrogen receptor 1)
- S100A11 (S100 calcium binding protein A11)

Weak evidence from PAR-CLIP, PMID 26701625 (2):
- FKBP14 (FKBP prolyl isomerase 14)
- DDX39B (DExD-box helicase 39B)

Weak evidence from PAR-CLIP, PMID 27292025 (3):
EIF5AL1, FREM1, SEC23A

Weak evidence from qRT-PCR, MTT, PMID 26893725 (1):
- XRCC1 (X-ray repair cross complementing 1)

Weak evidence from qRT-PCR, PMID 26805039 (1):
CDC25C
